Multiomic Profiling Identified EGF Receptor Signaling as a Potential Inhibitor of Type I Interferon Response in Models of Oncolytic Therapy by Vesicular Stomatitis Virus
Multiomic Profiling Identified EGF Receptor Signaling as a Potential Inhibitor of Type I Interferon Response in Models of Oncolytic Therapy by Vesicular Stomatitis Virus. Anastasia S. Nikitina, et al. Int J Mol Sci. 2022 May;23(9):5244. PMC9102229, F7

Cross-talk between EGR and type I interferon signaling. The binding of ligands with EGF receptors initiates cell proliferation and suppresses the innate immune response. After binding the ligand, HER2 molecules are embedded in the vesicle by endocytosis and transfer to the Golgi complex. Then they inhibit STING, which is a key stimulator of type I interferon gene transcription via IRF3. Treatment with EGFR inhibitors, such as gefitinib, inhibits HER2 receptors and suppresses the STING activation, further increasing the innate immunity response (a left part of the scheme based on results shown elsewhere [,]). In addition to inhibition of type interferon production, EGF receptor signaling may attenuate type I interferon signaling from its receptors, changing the ratio between active forms of STAT1 and STAT3, the latter being considered as inhibiting the main response pathway based on activated STAT1 dimer (right part of the scheme based on results from []).

Text mining of the figure suggests these Homo sapiens genes: EGFR, IRF3, STAT3, STAT1
